# (S)-Hemiketal <=> (S)-DNPA + H2O
KEGG reaction R09308

## Equation
(S)-Hemiketal <=> (S)-DNPA + H2O

## Compounds
* H2O (C00001, H2O)
* (S)-DNPA (C12434, C16H14O5)
* (S)-Hemiketal (C18356, C16H16O6)

## Substrate-product pairs
* (S)-DNPA / (S)-Hemiketal (RC02485)

## Pathways
* Biosynthesis of type II polyketide products (map01057)
* Metabolic pathways (map01100)
* Biosynthesis of secondary metabolites (map01110)

## Modules
* Dihydrokalafungin biosynthesis, octaketide => dihydrokalafungin (M00779)

## Enzymes
* (EC 4.2.1.-)

## Orthologs
* ketoreductase RED1 (actVI1, RED1, K05556)
* actinorhodin biosynthesis protein ActVIA (actVIA, K14626)
* dehydratase (actVI3, K14627)
